Ortholog: transcription factor E2F2
KEGG ortholog K09389

## Pathways
- Endocrine resistance (map01522)
- Cell cycle (map04110)
- Cellular senescence (map04218)
- Cushing syndrome (map04934)
- Hepatitis C (map05160)
- Hepatitis B (map05161)
- Human cytomegalovirus infection (map05163)
- Human T-cell leukemia virus 1 infection (map05166)
- Kaposi sarcoma-associated herpesvirus infection (map05167)
- Epstein-Barr virus infection (map05169)
- Pathways in cancer (map05200)
- MicroRNAs in cancer (map05206)
- Pancreatic cancer (map05212)
- Glioma (map05214)
- Prostate cancer (map05215)
- Melanoma (map05218)
- Bladder cancer (map05219)
- Chronic myeloid leukemia (map05220)
- Small cell lung cancer (map05222)
- Non-small cell lung cancer (map05223)
- Breast cancer (map05224)
- Hepatocellular carcinoma (map05225)
- Gastric cancer (map05226)

## Functional classification
- KEGG Orthology (KO) > Brite Hierarchies > Protein families: genetic information processing > Transcription factors
- Transcription factors > Eukaryotic type > Helix-turn-helix > Fork head/winged helix cell cycle-controlling factors, E2F

## Genes in model organisms
- Homo sapiens (human): E2F2
- Mus musculus (house mouse): E2f2
- Rattus norvegicus (rat): E2f2
- Danio rerio (zebrafish): e2f2

## References
- Ivey-Hoyle M et al. Cloning and characterization of E2F-2, a novel protein with the biochemical properties of transcription factor E2F. Mol Cell Biol 13:7802-12 (1993) PMID:8246995
